Regulon: L10_leader regulon
Species: Clostridium difficile 630
Database: RegPrecise 3
Biological process: Ribosome biogenesis
Regulator family: RF00557
Regulog: L10_leader - Clostridiaceae
Regulator type: RNA regulatory element
Size: 2 genes in 1 operons
Method: comparative genomics reconstruction; positions are relative to the first gene's start codon

Regulated operons:
- rplJ-rplL. Element: AAAAAAGAATAGATT... at -170 (score 73.5). Genes: rplJ (CD0063): LSU ribosomal protein L10p (P0); rplL (CD0064): LSU ribosomal protein L7/L12 (P1/P2).
